Organism: Legionella pneumophila (strain Paris)

Sub-pathway: L-tryptophan from chorismate
Step 2 of 5: Anthranilate phosphoribosyltransferase, gene trpD (lpp0896), UniProt Q5X6R9, EC 2.4.2.18
  N-(5-phospho-beta-D-ribosyl)anthranilate + diphosphate = 5-phospho-alpha-D-ribose 1-diphosphate + anthranilate [RHEA:11768]
  Cofactors: Mg(2+)
  Evidence for the pathway: by sequence model
Step 3 of 5: N-(5'-phosphoribosyl)anthranilate isomerase, gene trpF (lpp1267), UniProt Q5X5Q3, EC 5.3.1.24
  N-(5-phospho-beta-D-ribosyl)anthranilate = 1-(2-carboxyphenylamino)-1-deoxy-D-ribulose 5-phosphate [RHEA:21540]
  Evidence for the pathway: by sequence model
Step 4 of 5: Indole-3-glycerol phosphate synthase, gene trpC (lpp0895), UniProt Q5X6S0, EC 4.1.1.48
  1-(2-carboxyphenylamino)-1-deoxy-D-ribulose 5-phosphate + H(+) = (1S,2R)-1-C-(indol-3-yl)glycerol 3-phosphate + CO2 + H2O [RHEA:23476]
  Evidence for the pathway: by sequence model
Step 5 of 5: Tryptophan synthase alpha chain, gene trpA (lpp1269), UniProt Q5X5Q1, EC 4.2.1.20
  (1S,2R)-1-C-(indol-3-yl)glycerol 3-phosphate + L-serine = D-glyceraldehyde 3-phosphate + L-tryptophan + H2O [RHEA:10532]
  Evidence for the pathway: by sequence model
Step 5 of 5: Tryptophan synthase beta chain, gene trpB (lpp1268), UniProt Q5X5Q2, EC 4.2.1.20
  (1S,2R)-1-C-(indol-3-yl)glycerol 3-phosphate + L-serine = D-glyceraldehyde 3-phosphate + L-tryptophan + H2O [RHEA:10532]
  Cofactors: pyridoxal 5'-phosphate
  Evidence for the pathway: by sequence model

Pathway: L-tryptophan biosynthesis (amino-acid biosynthesis) in Legionella pneumophila (strain Paris).
